Organism: Homo sapiens
EC: 3.1.1.3

Reactions catalysed:
Retinyl ester + DG(16:1(9Z)/22:0/0:0) => Vitamin A + TG(16:1(9Z)/22:0/16:1(9Z))

Function:
Lipid hydrolase.

Enzyme or complex: Patatin-like phospholipase domain-containing protein 4 (PNPLA4, UniProt P41247)